Pathway figure: Canonical Notch signaling pathway
Paper: VEGF and Notch in Tip and Stalk Cell Selection. Raquel Blanco, et al. Cold Spring Harb Perspect Med. 2013 Jan;3(1):a006569. PMC3530037, F3
Automatic matches of the figure's words to Homo sapiens gene names (unchecked): CSHL1, NOTCH4, EP300, NOTCH2, NOTCH1, NOTCH3, C1QTNF3

Caption: Canonical Notch signaling pathway. The Notch pathway is an evolutionarily conserved intercellular signaling mechanism implicated in cell fate determination and differentiation of endothelial cells. Notch signaling begins with receptor–ligand interaction between neighboring cells. This interaction triggers a series of proteolytic cleavages of the Notch receptor. The final one, catalyzed by the γ-secretase complex, releases the active Notch intercellular domain (NICD) from the cell membrane. NICD is translocated to the nucleus, where it interacts directly with the transcription factor CSL. Following binding of NICD to CSL, the repressor complex is converted into an activating complex by displacing corepressors and recruiting coactivators. After the coactivator complex is recruited, the transcription of promoters that contains CSL-binding elements is induced. Hairy/enhancer of split (HES) and HES-related proteins (HEY/HRT/HERP) family genes are included among the target genes of Notch signaling. Dll4 ligand is also a target gene regulated by the Notch signaling pathway.
